Scyl3 (MGI:MGI:1921385)
Organism: Mus musculus
Type: Gene Ontology causal activity model

Annotated activities:
- Scyl3 has identical protein binding; input Scyl3 [physical interaction: PMID 29437892]
- Scyl3 acts causally upstream of or within neuron development (occurs in sciatic nerve) [genetic interaction: PMID 29437892]
- Scyl3 acts causally upstream of or within spinal cord motor neuron differentiation [genetic interaction: PMID 29437892]
- Scyl3 acts causally upstream of or within intracellular protein localization (occurs in spinal cord ventral horn; input Tardbp) [genetic interaction: PMID 29437892]
- Scyl3 acts causally upstream of or within inflammatory response (occurs in spinal cord ventral horn; occurs in motor neuron) [genetic interaction: PMID 29437892]
- Scyl3 has protein binding [physical interaction: PMID 29437892]
Other statements:
- Scyl3 (located in Golgi apparatus) [direct assay: PMID 29437892]
- Scyl3 (located in Golgi membrane) [direct assay: PMID 29437892]